MNXR175551: bradykinin-decomposing enzyme

Reaction: a basic amino acid (MNXM5634) + Peptides (MNXM588971) = Protein-Amino-Acids (MNXM680844) + H2O (WATER)
Not balanced or not checked.
EC numbers: 3.4.17.3 (lysine carboxypeptidase)

The same reaction in each source database:
- ModelSEED rxn20061 (bradykinin-decomposing enzyme; CPN; CPase N; LYSINEARGININE-CARBOXYPEPTIDASE-RXN.c; anaphylatoxin inactivator; arginine carboxypeptidase; bradykinase; carboxypeptidase N; creatine kinase conversion factor; creatinine kinase convertase; hippuryllysine hydrolase; kininase I; kininase Ia; lysine carboxypeptidase; peptidyl-L-lysine(-L-arginine) hydrolase; plasma carboxypeptidase B; protaminase): H2O + Protein-Amino-Acids = Basic-Amino-Acids + Peptides
